Pathway figure: Probable pathways involved in spongy tissue formation
Paper: Metabolomic Dynamics Reveals Oxidative Stress in Spongy Tissue Disorder During Ripening of Mangifera indica L. Fruit. Pranjali Oak, et al. Metabolites. 2019 Nov;9(11):255. PMC6918312, F7

Caption: Probable pathways involved in spongy tissue formation. Ripening stage wise accumulation of each metabolite in all the three tissue sets is represented by heat map (MR: Mature raw, TG: Table green, MiR: Mid ripe, R: Ripe, H: Healthy, S: Spongy, SC: Spongy control). Heatmap (A) represents the putative metabolites from starch degradation, amino acid synthesis, TCA and ascorbate glutathione cycle whereas Heatmap (B) represents the metabolites from shikimic acid and adipic acid pathway. Metabolites identified in analysis are separated by box. Metabolites which are upregulated at the completely ripe stage of spongy tissue as compared to the healthy and the spongy control are represented in blue whereas downregulated metabolites are highlighted in red. Other metabolites are the components of respective pathways but are not identified in the current analysis. Black arrow indicates normal metabolic pathways whereas blue arrow (SSA to ROS synthesis) represents the probable metabolic variation which may induce physiological disorder. Pathways in which probable metabolic change occurs (GABA shunt and Ascorbate glutathione cycle) are highlighted separately. (Figure modified from []).
